# serV-argVYZQ

Organism: Escherichia coli K-12 MG1655
Source: RegulonDB 14.5
Location: 2817784-2818645, reverse strand
Promoter sequences: the transcription start is the capital letter

Genes in order:
1. serV (b2695): tRNA-Ser(GCU)
2. argV (b2694): tRNA-Arg(ACG)
3. argY (b2693): tRNA-Arg(ACG)
4. argZ (b2692): tRNA-Arg(ACG)
5. argQ (b2691): tRNA-Arg(ACG)

Transcription units:
- argQ, from promoter argQp. Unrated evidence.
- serV, argV, argY, argZ, argQ, from promoter serVp (sigma70), start -52 from serV, sequence ataaaagtgtaggaaaaattgtttgacttataagtctcagaaagtaatatgtgcgccacgCagcgacgatgagcgataaac. Weak evidence.
